Pathway figure: Mitochondrial apoptotic pathway
Paper: Cell Death Signaling. Douglas R. Green, et al. Cold Spring Harb Perspect Biol. 2015 Dec;7(12):a006080. PMC4665079, Figure 2
Text mining of the figure suggests these Homo sapiens genes: APAF1, HTRA2, XIAP

Caption: The mitochondrial apoptotic pathway. In response to various cellular stresses, proapoptotic members of the Bcl2 family induce mitochondrial outer membrane permeabilization (MOMP), allowing the release into the cytosol of proapoptotic factors that are normally sequestered in the intermembrane space of the mitochondria (including cytochrome c, Smac, and Omi). In the cytosol, cytochrome c binds to APAF1 and triggers its oligomerization. Caspase-9 is then recruited and activated by this platform, known as the apoptosome. Catalytically active caspase-9 cleaves and activates the executioner caspases-3 and -7. Upon release in the cytosol, Smac and Omi bind to and inhibit the caspase inhibitor X-linked inhibitor of apoptosis (XIAP). In doing so, they relieve XIAP inhibition of caspase-9, caspase-3, and caspase-7, and potentiate overall caspase activation by the apoptosome.
